AP2-domain DNA-binding protein ORCA2/3
KEGG ortholog K14507
Symbol: ORCA2_3

[Pathways]
  Plant hormone signal transduction (map04075)

[Functional classification]
  KEGG Orthology (KO) > Brite Hierarchies > Protein families: genetic information processing > Transcription factors
  Transcription factors > Eukaryotic type > Other transcription factors > AP2/ERF

[References]
  Vom Endt D et al. Identification of a bipartite jasmonate-responsive promoter element in the Catharanthus roseus ORCA3 transcription factor gene that interacts specifically with AT-Hook DNA-binding proteins. Plant Physiol 144:1680-9 (2007) doi:10.1104/pp.107.096115
  van der Fits L and Memelink J. The jasmonate-inducible AP2/ERF-domain transcription factor ORCA3 activates gene expression via interaction with a jasmonate-responsive promoter element. Plant J 25:43-53 (2001) doi:10.1111/j.1365-313X.2001.00932.x
  van der Fits L and Memelink J. ORCA3, a jasmonate-responsive transcriptional regulator of plant primary and secondary metabolism. Science 289:295-7 (2000) doi:10.1126/science.289.5477.295
  Menke FL et al. A novel jasmonate- and elicitor-responsive element in the periwinkle secondary metabolite biosynthetic gene Str interacts with a jasmonate- and elicitor-inducible AP2-domain transcription factor, ORCA2. EMBO J 18:4455-63 (1999) doi:10.1093/emboj/18.16.4455
